Organisms with evidence: Lactuca sativa romaine
Source: PlantCyc 17.0

Reactions in order:
1. δ-carotene => ε-carotene (EC 5.5.1.18)
   enzyme: δ-carotene ε-cyclase [Solanum lycopersicum], encoded by CrtL-e; evidence: PMID 10205893. Note: The lycopene ε-cyclase found in Solanum lycopersicum was recombinantly expressed into Escherichia coli and shown to predominantly yield the production of δ-carotene, with trace amounts of ε-carotene. However, since ε-carotene is not usually found in tomato tissues, it has been postulated that its presence might be the result of the gene heterologous expression in Escherichia coli.
   enzyme: lycopene ε-cyclase [Lactuca sativa], encoded by LCYe; evidence: PMID 11226339. Note: The lycopene ε-cyclase found in Lactuca sativa differs from the Arabidopsis thaliana lycopene ε cyclase in that it can catalyze the addition of an ε-ring at both ends of lycopene to for a bicyclic ε-carotene. The cDNA encoding this protein was recombinantly expressed into E. coli and shown to yield predominantly (? 90%) ε-carotene; this result is in accord with the accumulation of carotenoids with two ε-rings in romaine lettuce in vivo.
2. ε-carotene + dioxygen + a reduced two electron carrier => 3-hydroxy-ε,ε-carotene + H2O + an oxidized electron carrier (EC 1.14.99)
   no enzyme is linked to this step in the database
3. 3-hydroxy-ε,ε-carotene + dioxygen + a reduced two electron carrier => lactucaxanthin + H2O + an oxidized electron carrier (EC 1.14.99)
   no enzyme is linked to this step in the database

Genes (2): CrtL-e, LCYe

Pathway name: lactucaxanthin biosynthesis

Identifier: PWY-5175
Pathway class: C40 Carotenoid Biosynthesis
Linked pathways: δ-carotene -> superpathway of carotenoid biosynthesis in plants
Expected taxonomic range: Magnoliopsida
References: PMID 11226339, 12696944, 15012246, 10205893

Summary:
General information on carotenoids: Carotenoids with cyclic ends are integral constituents of plants, algae and cyanobacteria photosynthetic reaction centers. Animals, including humans, cannot synthesize carotenoids, although they are an essential source of retinoids and vitamin A. These isoprenoids pigments are lipid-soluble and are involved in a variety of functions including: protection against photooxidative stress through energy-dissipation of excess light absorbed by the antenna pigments; light-harvest for photosynthesis; the prominent lutein, as well as zeaxanthin, are involved in the reduction of cataract and macular degeneration; others are exploited as coloring agents in flowers and fruits to attract pollinators (and in industry as food colorant) and agents of seed dispersal; finally they are precursors for the plant growth hormone abscisic acid and vitamin A (for a succinct review of the applications of carotenoids, see [PMID 15012246]). Carotenoids are C40 isoprenoids which consist of eight isoprene units and can be divided in two major groups: carotene and xanthophylls. Carotenes are linear or cyclized hydrocarbons such as lycopene, α-carotene and β-carotene. Xanthophylls are oxygenated derivatives (epoxy, keto or hydroxyl groups) of carotenes; for example: lutein, zeaxanthin. The carotenoid composition varies from species to species; the concentration and composition of xanthophylls are affected by light intensity and the accumulation of specific carotenoids in fruit and flower chromoplasts is a highly, developmentally regulated process [PMID 12232210, 8485401]. Important carotenoids variations are observed during fruit ripening (for review, s ee [PMID 10205893]). Higher plant chloroplasts typically accumulate lutein, β-carotene, violaxanthin and neoxanthin in the thylakoid membrane-bound photosystems [PMID 1885603]. β-Carotene is generally found in the reaction center where it plays a critical photoprotective role by quenching triplet chlorophyll and singlet oxygen, and can undergo rapid degradation during photooxidation. Adjacent to the reaction centers, in the core complex proteins, β-carotene and lutein can be found [PMID 1885603, 8444169]. Finally, the surrounding antenna complexes contain xanthophylls (lutein, violaxanthin and neoxanthin) [PMID 1885603, 8444169]. In the chromoplasts of ripening fruits and flower petals, and in the chloroplasts of senescing leaves, the carotenoids are found in membranes or in oil bodies or other structures within the stroma. General information on lettuce carotenoids: In addition to α- and β-rings, plants also contain carotenoids with ε-rings. Carotenoids with one β- and one ε-ring are relatively common and include lutein, one of the predominant carotenoid in the light-harvesting antenna of most green plants. Carotenoids with two ε-rings, on the other hand, are not commonly found in plants and algae other than in trace amounts. Members of the Compositae family, such as lettuce, present an exception. In those species, the two ε-ringed carotenoid lactucaxanthin has been detected in the light-harvesting complex of photosystem II where it can represent between 20 to 30% of the total thylakoid carotenoids and has therefore been postulated to play an important role in light-harvesting. A lycopene ε-cyclase responsible for the addition of a ε-ring at both ends of lycopene has been cloned from Lactuca sativa [PMID 11226339].
